MNXR185855: flavin-containing monooxygenase

Reaction: H(+) (MNXM1) + O2 (MNXM735438) + NADPH (MNXM738702) + N-(1-phenylpropan-2-yl)hydroxylamine (MNXM818878) = NADP(+) (MNXM5) + (E)-N-(1-phenylpropan-2-ylidene)hydroxylamine (MNXM818879) + 2 H2O (WATER)
Mass and charge balanced.
Compounds:
- H(+) (MNXM1; mnx:PROTON), H, charge 1, SMILES [H+]
- O2 (MNXM735438; chebi:15379), O2, charge 0, SMILES O=O
- NADPH (MNXM738702; chebi:57783), C21H26N7O17P3, charge -4, SMILES NC(=O)C1=CN([C@@H]2O[C@H](COP(=O)([O-])OP(=O)([O-])OC[C@H]3O[C@@H](N4C=NC5=C4N=CN=C5N)[C@H](OP(=O)([O-])[O-])[C@@H]3O)[C@@H](O)[C@H]2O)C=CC1
- N-(1-phenylpropan-2-yl)hydroxylamine (MNXM818878; metacycM:CPD-20958), C9H13NO, charge 0, SMILES CC(CC1=CC=CC=C1)NO
- NADP(+) (MNXM5; chebi:58349), C21H25N7O17P3, charge -3, SMILES NC(=O)C1=CC=C[N+]([C@@H]2O[C@H](COP(=O)([O-])OP(=O)([O-])OC[C@H]3O[C@@H](N4C=NC5=C4N=CN=C5N)[C@H](OP(=O)([O-])[O-])[C@@H]3O)[C@@H](O)[C@H]2O)=C1
- (E)-N-(1-phenylpropan-2-ylidene)hydroxylamine (MNXM818879; metacycM:CPD-20959), C9H11NO, charge 0, SMILES C/C(CC1=CC=CC=C1)=N\O
- H2O (WATER; mnx:WATER), H2O, charge 0, SMILES [H]O[H]
EC numbers: 1.14.13.8 (flavin-containing monooxygenase)

The same reaction in each source database:
- MetaCyc RXN-19392: N-(1-phenylpropan-2-yl)hydroxylamine + dioxygen + NADPH + H+ => (E)-N-(1-phenylpropan-2-ylidene)hydroxylamine + 2 H2O + NADP+
- ModelSEED rxn44658: NADPH + O2 + H+ + N-(1-phenylpropan-2-yl)hydroxylamine = 2 H2O + NADP + (E)-N-(1-phenylpropan-2-ylidene)hydroxylamine
